Organism: Linum usitatissimum (Flax) (Linum humile)

Member: Allene oxide synthase, chloroplastic, gene CYP74A, UniProt P48417, EC 4.2.1.92
  (13S)-hydroperoxy-(9Z,11E,15Z)-octadecatrienoate => (9Z,13S,15Z)-12,13-epoxyoctadeca-9,11,15-trienoate + H2O [RHEA:25074]
  (13S)-hydroperoxy-(9Z,11E)-octadecadienoate => (9Z,13S)-12,13-epoxyoctadeca-9,11-dienoate + H2O [RHEA:84075]
  Cofactors: heme b
  Location: Plastid, chloroplast
  Evidence for the pathway: by similarity

Pathway: oxylipin biosynthesis (lipid metabolism) in Linum usitatissimum (Flax) (Linum humile).
